Text mining of the figure suggests these Homo sapiens genes: WNT1, WNT5A, CTNNB1, NLK

Caption: Model for interaction between the Wnt/β-catenin and Wnt/Ca2+ pathways. (See the text for details.)
Paper: The TAK1-NLK Mitogen-Activated Protein Kinase Cascade Functions in the Wnt-5a/Ca2+ Pathway To Antagonize Wnt/β-Catenin Signaling. Tohru Ishitani, et al. Mol Cell Biol. 2003 Jan;23(1):131-139. PMC140665, FIG. 8
Pathway figure: Interaction between the Wnt/Beta-catenin and Wnt/Ca2+ pathways
